Transcription factor: IRF9 (interferon regulatory factor 9)
Species: Homo sapiens
Database: CollecTRI
Content: signed transcription factor to target gene interactions collected from curated and text-mined resources

Activated targets (11):
- CCL19 (C-C motif chemokine ligand 19): CytReg; PMID 17182562
- CDKN1A (cyclin dependent kinase inhibitor 1A): ExTRI, TRRUST; PMID 15362048
- CDKN1B (cyclin dependent kinase inhibitor 1B): ExTRI, TRRUST; PMID 15362048
- CXCL10 (C-X-C motif chemokine ligand 10): ExTRI, NTNU curated; PMID 9794404
- IFIT3 (interferon induced protein with tetratricopeptide repeats 3): ExTRI, GEREDB, TFactS, TRRUST; PMID 19351818, 20137113, 20403236, 21056555
- IL12A (interleukin 12A): CytReg; PMID 19164128
- IRF7 (interferon regulatory factor 7): TFactS; PMID 12768031
- NCAM1 (neural cell adhesion molecule 1): TRRUST; PMID 17431130
- PML (PML nuclear body scaffold): TRRUST; PMID 8681971
- SP100 (SP100 nuclear body protein): TRRUST; PMID 8681971
- TNFSF10 (TNF superfamily member 10): GEREDB; PMID 19752753

Repressed targets (2):
- CCND2 (cyclin D2): ExTRI, TRRUST; PMID 15362048
- CXCL8 (C-X-C motif chemokine ligand 8): ExTRI, NTNU curated, TFactS; PMID 18370868

Targets with no sign in the literature, counted as activated by default (16):
- IFNA1 (interferon alpha 1): ExTRI; PMID 15145216, 20403236, 22252317, 22626811, 8864350, 9186002
- IFIT1 (interferon induced protein with tetratricopeptide repeats 1): ExTRI; PMID 15145216
- INS (insulin): ExTRI; PMID 15047618
- ANKRD1 (ankyrin repeat domain 1): ExTRI; PMID 22626811
- SST (somatostatin): ExTRI; PMID 15047618
- STAT1 (signal transducer and activator of transcription 1): NTNU curated; PMID 23598529
- MIR342 (microRNA 342): ExTRI; PMID 19151778
- IL27 (interleukin 27): CytReg, TRRUST; PMID 20083668
- IFNL3 (interferon lambda 3): ExTRI; PMID 10497156
- OAS1 (2'-5'-oligoadenylate synthetase 1): ExTRI; PMID 15145216
- PDCD1 (programmed cell death 1): ExTRI; PMID 23070399
- IFNB1 (interferon beta 1): ExTRI; PMID 20038197, 7843405
- MYOCD (myocardin): ExTRI; PMID 24144649
- IRF9 (interferon regulatory factor 9): ExTRI; PMID 23916490
- IFNG (interferon gamma): ExTRI; PMID 22252317, 8864350, 9218597
- SNCA (synuclein alpha): ExTRI; PMID 21263073, 23070399
